microRNA: hsa-miR-624-3p
Species: Homo sapiens
Database: DIANA-TarBase

Experimentally supported targets (59):
- FOXP1 (forkhead box P1)
- GLS (glutaminase)
- SMARCD1 (SWI/SNF related BAF chromatin remodeling complex subunit D1)
- ACTG1 (actin gamma 1)
- SLC4A7 (solute carrier family 4 member 7)
- TNRC6A (trinucleotide repeat containing adaptor 6A)
- MIER3 (MIER family member 3)
- TMEM127 (transmembrane protein 127)
- CTNNB1 (catenin beta 1)
- ARPP19 (cAMP regulated phosphoprotein 19)
- SYNE1 (spectrin repeat containing nuclear envelope protein 1)
- JADE1 (jade family PHD finger 1)
- SACK1D (scaffolding CK1 anchoring protein D)
- TRAF5 (TNF receptor associated factor 5)
- DSG2 (desmoglein 2)
- BTG1 (BTG anti-proliferation factor 1)
- BRD4 (bromodomain containing 4)
- WSB2 (WD repeat and SOCS box containing 2)
- BNC1 (basonuclin zinc finger protein 1)
- ADNP (activity dependent neuroprotector homeobox)
- IDE (insulin degrading enzyme)
- ATP13A3 (ATPase 13A3)
- BCL2 (BCL2 apoptosis regulator)
- PRKCA (protein kinase C alpha)
- NOTCH2NLA (notch 2 N-terminal like A)
- SNAI2 (snail family transcriptional repressor 2)
- NPEPPS (aminopeptidase puromycin sensitive)
- MTURN (maturin, neural progenitor differentiation regulator homolog)
- ZCCHC2 (zinc finger CCHC-type containing 2)
- RASD1 (ras related dexamethasone induced 1)
- EMP1 (epithelial membrane protein 1)
- CDKN1A (cyclin dependent kinase inhibitor 1A)
- SUPT16H (SPT16 homolog, facilitates chromatin remodeling subunit)
- SRRT (serrate, RNA effector molecule)
- SNRPB (small nuclear ribonucleoprotein polypeptides B and B1)
- ENTPD7 (ectonucleoside triphosphate diphosphohydrolase 7)
- LNPEP (leucyl and cystinyl aminopeptidase)
- SLIT2 (slit guidance ligand 2)
- STARD3NL (STARD3 N-terminal like)
- PDS5A (PDS5 cohesin associated factor A)
- COLGALT1 (collagen beta(1-O)galactosyltransferase 1)
- KMT2D (lysine methyltransferase 2D)
- SFPQ (splicing factor proline and glutamine rich)
- CALCOCO2 (calcium binding and coiled-coil domain 2)
- ZNFX1 (zinc finger NFX1-type containing 1)
- MTRR (5-methyltetrahydrofolate-homocysteine methyltransferase reductase)
- EIF5B (eukaryotic translation initiation factor 5B)
- RPL27A (ribosomal protein L27a)
- MYDGF (myeloid derived growth factor)
- CEP350 (centrosomal protein 350)
- ALDH9A1 (aldehyde dehydrogenase 9 family member A1)
- CBFA2T3 (CBFA2/RUNX1 partner transcriptional co-repressor 3)
- DYNC1LI2 (dynein cytoplasmic 1 light intermediate chain 2)
- SLC38A2 (solute carrier family 38 member 2)
- PTPN14 (protein tyrosine phosphatase non-receptor type 14)
- PTBP1 (polypyrimidine tract binding protein 1)
- ARF6 (ARF GTPase 6)
- CPSF7 (cleavage and polyadenylation specific factor 7)
- CRKL (CRK like proto-oncogene, adaptor protein)
